Caption: A model of complex I mechanism, based on structures described here. Iron-sulfur clusters N2 and N6b are depicted as oxidized or reduced by empty or filled circles, respectively. C46 and C45 indicate the tandem cysteines from Nqo6 subunit, whereas Q/QH2 indicate quinone/quinol. One of possible proton acceptors from C45 is 4Tyr87 (Y-O) and from C46-6Glu49 (E-O). H-path indicates proton delivery pathway from the cytosol to tandem cysteines, such as that shown in supplemental , which may be the same for both cysteines (although other pathways are also possible). H1 and 4HB indicate helix H1 from Nqo6 and the four-helix bundle from Nqo4, respectively, and are shown on dark backgrounds when helices are shifted relative to oxidized state. The proposed catalytic cycle is described in detail in the text.
Paper: Structural Basis for the Mechanism of Respiratory Complex I. John M. Berrisford, et al. J Biol Chem. 2009 Oct 23;284(43):29773-29783. PMC2785608, F5
Pathway figure: A model of complex I mechanism, based on structures described here
